Relations of Homo sapiens OSBP in Comparative Toxicogenomics Database, through Pathway Commons
This database curates links between chemicals and genes. Its gene-to-gene pairs are inferred by rule, often only because both genes are linked to the same chemical, so the cited papers may not show a direct effect.

OSBP has its state changed by OGA.
OSBP is affected by 2,4,6-tribromophenol [PMID 31675489]; 2,4-dibromophenyl 2,4,6-tribromophenyl ether [PMID 31675489]; 3,3',5,5'-tetrabromobisphenol A [PMID 31675489]; Bisphenol B [PMID 34186270]; CGP 52608 [PMID 28238834]; aflatoxin B1 [PMID 27153756]; aristolochic acid A [PMID 33212167]; benzene [PMID 19162166]; benzo[a]pyrene [PMID 27901495]; bisphenol A [PMID 31675489]; bisphenol F [PMID 34186270]; caffeine [PMID 35688186]; copper(II) sulfate [PMID 19549813]; coumarin [PMID 35688186]; cyclosporin A [PMID 20106945, 25562108]; dimethylarsinous acid [PMID 23487506]; doxorubicin [PMID 29803840]; enzyme inhibitor [PMID 23301498]; hexadecanoic acid [PMID 28073184]; isobutanol [PMID 29432896]; ivermectin [PMID 32959892]; thapsigargin [PMID 22378314]; theophylline [PMID 16083514]; tunicamycin [PMID 22378314]; urethane [PMID 28818685].
OSBP is affected by valproic acid [PMID 23179753, 29154799].
OSBP is in a complex with RORA.